beta-carboline (Homo sapiens): relations recorded in Recon X
These relations were computed from reaction records, so a cited paper may support only one of the underlying steps.

beta-carboline is used to produce S-adenosyl-L-homocysteine [PMID 1528988]; harman [PMID 1528988].
beta-carboline reacts with S-adenosyl-L-methionine [PMID 1528988].